Alpha-Hexose-1-Phosphates (cpd22360) in ModelSEED biochemistry

formula C6H11O9P, charge -2, mass 260.0; SMILES O=P([O-])([O-])O[C@H]1OC(CO)C(O)C(O)C1O; InChIKey HXXFSFRBOHSIMQ-SQHQMROCSA-L

Synonyms: an alpha-hexose 1-phosphate

MetaCyc Alpha-Hexose-1-Phosphates

Formed in:
- Phosphoramidate + Hexoses => NH3 + Alpha-Hexose-1-Phosphates (rxn17675, EC 2.7.1.62)
- Phosphoramidate + D-Hexoses => NH3 + Alpha-Hexose-1-Phosphates (rxn40725, EC 2.7.1.62)